1,3-Dichloropropene: biotransformation pathway (enviPath, EAWAG-SOIL)

1,3-D principal degradation product seems to be 3-chloroacrylic acid (max. 37.3 % TAR) that eventually is degraded into NER (max. 24.6% TAR) and CO2 (max. 37.6%) under aerobic conditions. The major degradation products identified were 3-chloroallyl alcohol (13.5% TAR) and NER (44.8% TAR) under sterile aerobic conditions. Additionally, an average of 24°C 9.4 % TAR was volatilised during incubation time and some radioactivity was not identified (up to 23% in the parent degradation study and 24.6% at 3-chloroallyl alcohol one). Then clarification in this point is needed (Data gap). According to these results, 1,3-D is expected to dissipate from treated soil via volatilisation (max. 42.8% TAR) and metabolised by abiotic via to 3-chloroallyl alcohol that quickly is metabolised to 3-chloroacrylic acid and other minor metabolites that can be eventually mineralised and incorporated as bounded residues. However, mineralisation results should be carefully taken into account since no control was carried out to confirm whether or not 3-chloroacrylic acid contributed to 14C-precipitation during the extraction procedure. Finally, an oxidation was observed under anaerobic conditions (initial and final oxygen content in aqueous phase were: 4 ppm and 1ppm), being again 3-chloroacrylic acid (max. 55% TAR) the principal oxidation product, so new information of 1,3-D degradation under anaerobic conditions is not available. Soil photolysis data has not been submitted because 1,3-D does not absorb visible light, and given the mode of application (injected and drip) soil photolysis is not expected to be of significance.